Curated chemical-gene interactions, Comparative Toxicogenomics Database
Organism: Drosophila melanogaster

The compound results in decreased activity of protein:
- Cat (PMID 38236489)

The compound results in decreased expression of mRNA:
- Cat (PMID 38236489)

Effects on cell and tissue processes:
- the compound results in decreased acetylcholinesterase activity, in Head (PMID 38236489)
- the compound results in increased negative regulation of glutathione biosynthetic process, in Head (PMID 38236489)
- the compound results in increased negative regulation of glutathione peroxidase activity, in Head (PMID 38236489)
- the compound results in increased negative regulation of mitochondrial DNA replication, in Head (PMID 38236489)
- the compound results in increased positive regulation of superoxide dismutase activity, in Head (PMID 38236489)

Compound: brilliant black 1 (MeSH C000298)
